# regulator of vacuolar morphogenesis
KEGG ortholog K08502
Symbol: VAM7

Pathways
* SNARE interactions in vesicular transport (map04130)
* Autophagy - yeast (map04138)

Functional classification
* KEGG Orthology (KO) > Brite Hierarchies > Protein families: genetic information processing > Membrane trafficking
* Membrane trafficking > SNARE > SNAP-25[C] (Qc) > STX8

Genes in model organisms
* Saccharomyces cerevisiae (budding yeast): VAM7
* Schizosaccharomyces pombe (fission yeast): vsl1

References
* Lee SA et al. Molecular mechanism of membrane docking by the Vam7p PX domain. J Biol Chem 281:37091-101 (2006) PMID:16984909
* Jun Y et al. Sec18p and Vam7p remodel trans-SNARE complexes to permit a lipid-anchored R-SNARE to support yeast vacuole fusion. EMBO J 26:4935-45 (2007) PMID:18007597
